Relations of Homo sapiens CPED1 in Comparative Toxicogenomics Database, through Pathway Commons
Gene-to-gene relations here were derived automatically, often by joining two papers through a shared chemical. They need not mean that one gene acts on the other.

CPED1 has its expression controlled by INS [PMID 28628672]; NOG [PMID 27188386].
CPED1 is affected by 2,3,7,8-tetrachlorodibenzodioxine [PMID 20106945, 21632981, 22298810, 33956508]; 2-palmitoylglycerol [PMID 37199045]; 3,3',4,4',5-pentachlorobiphenyl [PMID 19692669]; 3-isobutyl-1-methyl-7H-xanthine [PMID 28628672]; N(alpha)-methyl-L-tryptophan [PMID 31054353]; O-methyleugenol [PMID 32234424]; S-(1,2-dichlorovinyl)-L-cysteine [PMID 35811015]; aflatoxin B1 [PMID 27153756, 32234424]; all-trans-retinoic acid [PMID 21934132]; aristolochic acid A [PMID 33212167]; benzo[a]pyrene [PMID 20106945, 27901495, 32234424]; bis(2-ethylhexyl) phthalate [PMID 31163220]; bisphenol A [PMID 25181051, 28628672, 29275510, 31601247]; bisphenol F [PMID 28628672]; cyclosporin A [PMID 20106945, 27989131]; dexamethasone [PMID 28628672]; dicrotophos [PMID 28302478]; dorsomorphin [PMID 27188386]; doxorubicin [PMID 29803840]; ethyl methanesulfonate [PMID 23649840]; formaldehyde [PMID 23649840]; fulvestrant [PMID 31601247]; gold molecular entity [PMID 34973136]; indometacin [PMID 28628672]; lipopolysaccharide [PMID 35811015].
CPED1 is affected by methyl methanesulfonate [PMID 23649840, 26011545]; nickel atom [PMID 25583101]; panobinostat [PMID 26272509, 27188386]; paracetamol [PMID 21420995, 29067470, 33387578]; perfluorononanoic acid [PMID 32588087]; perfluorooctane-1-sulfonic acid [PMID 27153767]; potassium chromate [PMID 22714537]; quercetin [PMID 21632981]; sodium arsenite [PMID 22714537]; sulforaphane [PMID 31838189]; trichostatin A [PMID 26272509, 27188386]; valproic acid [PMID 19101580, 23179753, 24383497, 25979313, 26272509, 27188386 and 2 more]; vorinostat [PMID 27188386].